MNXR169629: reaction in the MetaNetX namespace

Reaction: cytidine(61) in tRNA(Asp) + S-adenosyl-L-methionine = 5-methylcytidine(61) in tRNA(Asp) + S-adenosyl-L-homocysteine
Not balanced or not checked.
Compounds:
- cytidine(61) in tRNA(Asp) (MNXM1090593; rheaG:12903)
- S-adenosyl-L-methionine (MNXM1363767; chebi:59789), C15H23N6O5S, charge 1, SMILES C[S+](CC[C@H]([NH3+])C(=O)[O-])C[C@H]1O[C@@H](N2C=NC3=C2N=CN=C3N)[C@H](O)[C@@H]1O
- 5-methylcytidine(61) in tRNA(Asp) (MNXM1090596; rheaG:12906)
- S-adenosyl-L-homocysteine (MNXM1102167; chebi:57856), C14H20N6O5S, charge 0, SMILES NC1=NC=NC2=C1N=CN2[C@@H]1O[C@H](CSCC[C@H]([NH3+])C(=O)[O-])[C@@H](O)[C@H]1O

The same reaction in each source database:
- Rhea 51164: cytidine(61) in tRNA(Asp) + S-adenosyl-L-methionine = 5-methylcytidine(61) in tRNA(Asp) + S-adenosyl-L-homocysteine + H(+)
